A drug

[Properties]
Type: Peptide
Sequence: Cys Tyr Phe Gln Asn Cys Pro Arg Gly-NH2 (Disulfide bridge: 1-6)

[Efficacy]
Antidiuretic, Arginine vasopressin receptor agonist

[Targets]
AVPR1
AVPR2

[Pathways of the targets]
Calcium signaling pathway (hsa04020)
Neuroactive ligand-receptor interaction (hsa04080)
Vascular smooth muscle contraction (hsa04270)
Vasopressin-regulated water reabsorption (hsa04962)

[Interactions]
Drug interaction

[Class]
Cardiovascular agent
DG01952  Vasopressin analog

The drug described above: Argipressin tannate (USAN)
KEGG drug D02983
Also called: Pitressin tannate (TN)

[Classification]
Anatomical Therapeutic Chemical (ATC) classification > H SYSTEMIC HORMONAL PREPARATIONS, EXCL. SEX HORMONES AND INSULINS > H01 PITUITARY AND HYPOTHALAMIC HORMONES AND ANALOGUES > H01B POSTERIOR PITUITARY LOBE HORMONES > H01BA Vasopressin and analogues > H01BA01 Vasopressin (Argipressin)
Drug groups > Cardiovascular agent > DG01952  Vasopressin analog
Target-based classification of drugs > G Protein-coupled receptors > Rhodopsin family > Vasopressin > AVPR1
Target-based classification of drugs > G Protein-coupled receptors > Rhodopsin family > Vasopressin > AVPR2

[Comment]
Vasopressin derivative
ATC code: H01BA01

[Cross-references]
PubChem: 17397139
ChEBI: 34543
LigandBox: D02983
NIKKAJI: J1.025A
